Organism: Xylella fastidiosa (strain Temecula1 / ATCC 700964)

Sub-pathway: menaquinol from 1,4-dihydroxy-2-naphthoate
Step 2 of 2: Ubiquinone/menaquinone biosynthesis C-methyltransferase UbiE, gene ubiE (PD_0704), UniProt Q87DI1, EC 2.1.1.163, 2.1.1.201
  a 2-demethylmenaquinol + S-adenosyl-L-methionine = a menaquinol + S-adenosyl-L-homocysteine + H(+) [RHEA:42640]
  a 2-methoxy-6-(all-trans-polyprenyl)benzene-1,4-diol + S-adenosyl-L-methionine = a 5-methoxy-2-methyl-3-(all-trans-polyprenyl)benzene-1,4-diol + S-adenosyl-L-homocysteine + H(+) [RHEA:28286]
  Function: Methyltransferase required for the conversion of demethylmenaquinol (DMKH2) to menaquinol (MKH2) and the conversion of 2-polyprenyl-6-methoxy-1,4-benzoquinol (DDMQH2) to 2-polyprenyl-3-methyl-6-methoxy-1,4-benzoquinol (DMQH2).
  Evidence for the pathway: by sequence model

Pathway: menaquinone biosynthesis (quinol/quinone metabolism) in Xylella fastidiosa (strain Temecula1 / ATCC 700964).
